Reaction catalysed:
- L-seryl-tRNA(Sec) + selenophosphate + H(+) = L-selenocysteinyl-tRNA(Sec) + phosphate
Rhea reactions: L-seryl-tRNA(Sec) + selenophosphate + H(+) = L-selenocysteinyl-tRNA(Sec) + phosphate (RHEA:22728)
Cofactors recorded on its proteins: pyridoxal 5'-phosphate (127)
Pathways recorded on its proteins:
- Aminoacyl-tRNA biosynthesis; selenocysteinyl-tRNA(Sec) biosynthesis; selenocysteinyl-tRNA(Sec) from L-seryl-tRNA(Sec) (bacterial route) (127)

Swiss-Prot proteins (127 in 127 organisms):
- Actinobacillus pleuropneumoniae serotype 5b (strain L20): selA (A3N2L0)
- Actinobacillus pleuropneumoniae serotype 7 (strain AP76): selA (B3GYP5)
- Aliarcobacter butzleri (strain RM4018) (Arcobacter butzleri): selA (A8EV04)
- Alkaliphilus metalliredigens (strain QYMF): selA (A6TQL2)
- Alkaliphilus oremlandii (strain OhILAs) (Clostridium oremlandii (strain OhILAs)): selA (A8MHJ4)
- Aquifex aeolicus (strain VF5): selA (O67140)
- Caldanaerobacter subterraneus subsp. tengcongensis (strain DSM 15242 / JCM 11007 / NBRC 100824 / MB4) (Thermoanaerobacter tengcongensis): selA (Q8R8W4)
- Campylobacter concisus (strain 13826): selA (A7ZBQ0)
- Campylobacter fetus subsp. fetus (strain 82-40): selA (A0RR46)
- Campylobacter jejuni (strain RM1221): selA (Q5HT33)
- Campylobacter jejuni subsp. doylei (strain ATCC BAA-1458 / RM4099 / 269.97): selA (A7H1W2)
- Campylobacter jejuni subsp. jejuni serotype O:2 (strain ATCC 700819 / NCTC 11168): selA (Q9PMS2)
- Campylobacter jejuni subsp. jejuni serotype O:23/36 (strain 81-176): selA (A1W0Z5)
- Campylobacter jejuni subsp. jejuni serotype O:6 (strain 81116 / NCTC 11828): selA (A8FN57)
- Campylobacter lari (strain RM2100 / D67 / ATCC BAA-1060): selA (B9KDG5)
- Carboxydothermus hydrogenoformans (strain ATCC BAA-161 / DSM 6008 / Z-2901): selA (Q3AB61)
- Clostridium botulinum (strain 657 / Type Ba4): selA (C3L3I3)
- Clostridium botulinum (strain ATCC 19397 / Type A): selA (A7FXT6)
- Clostridium botulinum (strain Hall / ATCC 3502 / NCTC 13319 / Type A): selA (A5I656)
- Clostridium botulinum (strain Kyoto / Type A2): selA (C1FVV5)
- Clostridium botulinum (strain Langeland / NCTC 10281 / Type F): selA (A7GHJ2)
- Clostridium botulinum (strain Loch Maree / Type A3): selA (B1KZQ3)
- Clostridium botulinum (strain Okra / Type B1): selA (B1ILX5)
- Clostridium perfringens (strain 13 / Type A): selA (Q8XIK2)
- Clostridium perfringens (strain ATCC 13124 / DSM 756 / JCM 1290 / NCIMB 6125 / NCTC 8237 / Type A): selA (Q0TNJ4)
- Clostridium perfringens (strain SM101 / Type A): selA (Q0SR63)
- Desulfomicrobium baculatum (Desulfovibrio baculatus): selA (P56372)
- Desulforudis audaxviator (strain MP104C): selA (B1I3P6)
- Desulfotalea psychrophila (strain LSv54 / DSM 12343): selA (Q6AMK5)
- Desulfovibrio desulfuricans (strain ATCC 27774 / DSM 6949 / MB): selA (B8J1N0)
- Edwardsiella ictaluri (strain 93-146): selA (C5BC01)
- Escherichia coli (strain 55989 / EAEC): selA (B7L708)
- Escherichia coli (strain ATCC 8739 / DSM 1576 / NBRC 3972 / NCIMB 8545 / WDCM 00012 / Crooks): selA (B1IZK2)
- Escherichia coli (strain K12 / MC4100 / BW2952): selA (C4ZXI2)
- Escherichia coli (strain K12): selA (P0A821)
- Escherichia coli (strain SE11): selA (B6I3G5)
- Escherichia coli (strain SMS-3-5 / SECEC): selA (B1LK21)
- Escherichia coli (strain UTI89 / UPEC): selA (Q1R503)
- Escherichia coli O127:H6 (strain E2348/69 / EPEC): selA (B7ULF0)
- Escherichia coli O139:H28 (strain E24377A / ETEC): selA (A7ZTD9)
- Escherichia coli O157:H7: selA (P0A822)
- Escherichia coli O157:H7 (strain EC4115 / EHEC): selA (B5YW91)
- Escherichia coli O17:K52:H18 (strain UMN026 / ExPEC): selA (B7NEP6)
- Escherichia coli O1:K1 / APEC: selA (A1AHD0)
- Escherichia coli O45:K1 (strain S88 / ExPEC): selA (B7MFF5)
- Escherichia coli O6:H1 (strain CFT073 / ATCC 700928 / UPEC): selA (Q8FCC1)
- Escherichia coli O6:K15:H31 (strain 536 / UPEC): selA (Q0TBL4)
- Escherichia coli O7:K1 (strain IAI39 / ExPEC): selA (B7NP97)
- Escherichia coli O8 (strain IAI1): selA (B7M3L6)
- Escherichia coli O81 (strain ED1a): selA (B7N237)
- Escherichia coli O9:H4 (strain HS): selA (A8A651)
- Escherichia fergusonii (strain ATCC 35469 / DSM 13698 / CCUG 18766 / IAM 14443 / JCM 21226 / LMG 7866 / NBRC 102419 / NCTC 12128 / CDC 0568-73): selA (B7LTJ8)
- Geobacter metallireducens (strain ATCC 53774 / DSM 7210 / GS-15): selA (Q39ZL4)
- Geobacter sulfurreducens (strain ATCC 51573 / DSM 12127 / PCA): selA (P61736)
- Geotalea daltonii (strain DSM 22248 / JCM 15807 / FRC-32) (Geobacter daltonii): selA (B9LZW4)
- Geotalea uraniireducens (strain Rf4) (Geobacter uraniireducens): selA (A5G937)
- Glaesserella parasuis serovar 5 (strain SH0165) (Haemophilus parasuis): selA (B8F738)
- Haemophilus ducreyi (strain 35000HP / ATCC 700724): selA (Q7VKC2)
- Haemophilus influenzae (strain 86-028NP): selA (Q4QML1)
- Haemophilus influenzae (strain ATCC 51907 / DSM 11121 / KW20 / Rd): selA (P43910)
- Haemophilus influenzae (strain PittEE): selA (A5UE18)
- Helicobacter hepaticus (strain ATCC 51449 / 3B1): selA (Q7VI68)
- Helicobacter pylori (strain ATCC 700392 / 26695) (Campylobacter pylori): selA (O26043)
- Helicobacter pylori (strain J99 / ATCC 700824) (Campylobacter pylori J99): selA (Q9ZJA7)
- Helicobacter pylori (strain P12): selA (B6JP11)
- Hyphomonas neptunium (strain ATCC 15444): selA (Q0BZB0)
- Klebsiella pneumoniae subsp. pneumoniae (strain ATCC 700721 / MGH 78578): selA (A6TFJ1)
- Klebsiella variicola (strain 342) (Klebsiella pneumoniae): selA (B5XMW1)
- Mannheimia succiniciproducens (strain KCTC 0769BP / MBEL55E): selA (Q65Q15)
- Maridesulfovibrio salexigens (strain ATCC 14822 / DSM 2638 / NCIMB 8403 / VKM B-1763) (Desulfovibrio salexigens): selA (C6BW42)
- Methylocella silvestris (strain DSM 15510 / CIP 108128 / LMG 27833 / NCIMB 13906 / BL2): selA (B8ES25)
- Moorella thermoacetica (strain ATCC 39073 / JCM 9320): selA (Q2RFK3)
- Nautilia profundicola (strain ATCC BAA-1463 / DSM 18972 / AmH): selA (B9L5S9)
- Neomoorella thermoacetica (Clostridium thermoaceticum): selA (O33277)
- Nitratidesulfovibrio vulgaris (strain ATCC 29579 / DSM 644 / CCUG 34227 / NCIMB 8303 / VKM B-1760 / Hildenborough) (Desulfovibrio vulgaris): selA (P61735)
- Paracoccus denitrificans (strain Pd 1222): selA (A1AYS1)
- Pasteurella multocida (strain Pm70): selA (Q9CK66)
- Peptoclostridium acidaminophilum (Eubacterium acidaminophilum): selA (Q9S3K3)
- Photorhabdus laumondii subsp. laumondii (strain DSM 15139 / CIP 105565 / TT01) (Photorhabdus luminescens subsp. laumondii): selA (Q7MY02)
- Proteus mirabilis (strain HI4320): selA (B4F0S0)
- Pseudomonas aeruginosa (strain ATCC 15692 / DSM 22644 / CIP 104116 / JCM 14847 / LMG 12228 / 1C / PRS 101 / PAO1): selA (Q9HV01)
- Pseudomonas aeruginosa (strain LESB58): selA (B7V1L9)
- Pseudomonas aeruginosa (strain UCBPP-PA14): selA (Q02FL3)
- Pseudomonas entomophila (strain DSM 28517 / CCUG 61470 / CECT 7985 / L48): selA (Q1IFP3)
- Pseudomonas paraeruginosa (strain DSM 24068 / PA7) (Pseudomonas aeruginosa (strain PA7)): selA (A6VCR3)
- Pseudomonas putida (strain ATCC 47054 / DSM 6125 / CFBP 8728 / NCIMB 11950 / KT2440): selA (Q88QJ8)
- Pseudomonas putida (strain ATCC 700007 / DSM 6899 / JCM 31910 / BCRC 17059 / LMG 24140 / F1): selA (A5VXT7)
- Pseudomonas putida (strain GB-1): selA (B0KKB9)
- Pseudomonas putida (strain W619): selA (B1J347)
- Rhizobium meliloti (strain 1021) (Ensifer meliloti) (Sinorhizobium meliloti): selA (P58226)
- Salmonella agona (strain SL483): selA (B5EX94)
- Salmonella arizonae (strain ATCC BAA-731 / CDC346-86 / RSK2980): selA (A9MLE0)
- Salmonella choleraesuis (strain SC-B67): selA (Q57IE9)
- Salmonella dublin (strain CT_02021853): selA (B5FLG0)
- Salmonella enteritidis PT4 (strain P125109): selA (B5R5B6)
- Salmonella gallinarum (strain 287/91 / NCTC 13346): selA (B5RGJ4)
- Salmonella heidelberg (strain SL476): selA (B4T974)
- Salmonella newport (strain SL254): selA (B4SWN1)
- Salmonella paratyphi A (strain AKU_12601): selA (B5BHW8)
- Salmonella paratyphi A (strain ATCC 9150 / SARB42): selA (Q5PLQ2)
- Salmonella paratyphi B (strain ATCC BAA-1250 / SPB7): selA (A9MVI1)
- Salmonella paratyphi C (strain RKS4594): selA (C0Q1E4)
- Salmonella schwarzengrund (strain CVM19633): selA (B4TZT5)
- Salmonella typhi: selA (Q8Z2D8)
- Salmonella typhimurium (strain LT2 / SGSC1412 / ATCC 700720): selA (Q8ZL69)
- Serratia proteamaculans (strain 568): selA (A8G7W0)
- Shewanella oneidensis (strain ATCC 700550 / JCM 31522 / CIP 106686 / LMG 19005 / NCIMB 14063 / MR-1): selA (Q8EKI8)
- Shigella boydii serotype 18 (strain CDC 3083-94 / BS512): selA (B2U5A3)
- Shigella boydii serotype 4 (strain Sb227): selA (Q31V36)
- Shigella dysenteriae serotype 1 (strain Sd197): selA (Q328Y9)
- Shigella flexneri: selA (Q83J28)
- Shigella flexneri serotype 5b (strain 8401): selA (Q0SYB5)
- Shigella sonnei (strain Ss046): selA (Q3YVV3)
- Solidesulfovibrio magneticus (strain ATCC 700980 / DSM 13731 / RS-1) (Desulfovibrio magneticus): selA (C4XIH0)
- Stutzerimonas stutzeri (strain A1501) (Pseudomonas stutzeri): selA (A4VFW8)
- Sulfurimonas denitrificans (strain ATCC 33889 / DSM 1251) (Thiomicrospira denitrificans (strain ATCC 33889 / DSM 1251)): selA (Q30SC1)
- Wolinella succinogenes (strain ATCC 29543 / DSM 1740 / CCUG 13145 / JCM 31913 / LMG 7466 / NCTC 11488 / FDC 602W) (Vibrio succinogenes): selA (Q7M9L1)
- Yersinia enterocolitica serotype O:8 / biotype 1B (strain NCTC 13174 / 8081): selA (A1JT25)
- Yersinia pestis: selA (Q8Z9Y1)
- Yersinia pestis (strain Pestoides F): selA (A4TGQ3)
- Yersinia pestis bv. Antiqua (strain Angola): selA (A9R4E4)
- Yersinia pestis bv. Antiqua (strain Antiqua): selA (Q1C3H9)
- Yersinia pestis bv. Antiqua (strain Nepal516): selA (Q1CDA2)
- Yersinia pseudotuberculosis serotype I (strain IP32953): selA (Q663U3)
- Yersinia pseudotuberculosis serotype IB (strain PB1/+): selA (B2K7H8)
- Yersinia pseudotuberculosis serotype O:1b (strain IP 31758): selA (A7FP80)
- Yersinia pseudotuberculosis serotype O:3 (strain YPIII): selA (B1JH26)

This is EC 2.9.1.1, L-seryl-tRNA(Sec) selenium transferase.
Other names: cysteinyl-tRNA(Sec)-selenium transferase; cysteinyl-tRNA(Sel)-selenium transferase; L-selenocysteinyl-tRNA(Sec) synthase; L-selenocysteinyl-tRNA(Sel) synthase; selenocysteine synthase
Class: Transferases (EC 2.-.-.-) > Transferring selenium-containing groups (EC 2.9.-.-) > Selenotransferases (EC 2.9.1.-)
Comments:
- Recognizes specifically tRNA(Sec)-species.
- Binding of tRNA(Sec) also occurs in the absence of the seryl group.
- 2-Aminoacryloyl-tRNA, bound to the enzyme as an imine with the pyridoxal phosphate, is an intermediate in the reaction.
- Since the selenium atom replaces oxygen in serine, the product may also be referred to as L-selenoseryl-tRNA(Sel).
- The abbreviation Sel has also been used for selenocysteine but Sec is preferred.
